Dual calcium–calci-sensitization pathways in asthmatic airway smooth-muscle hyperresponsiveness
Mechanically induced dysregulation of calcium homeostasis: a molecular linchpin in asthmatic pathogenesis. Sihao Zhu, et al. Eur J Med Res. 2026;31(NA). PMC12837000, F3

Dual calcium–calci-sensitization pathways in asthmatic airway smooth-muscle hyperresponsiveness. Inflammatory mediators trigger the GPCR → RhoA-ROCK axis; ROCK phosphorylates MYPT1, inhibits MLCP and increases Ca2⁺ sensitivity. Concurrently, PLC-IP₃-mediated intracellular Ca2⁺ release and mechanically induced extracellular Ca2⁺ influx (detailed in Fig. 1B) elevate [Ca2⁺]i; Ca2⁺/CaM activates MLCK, promoting myosin phosphorylation. The two arms synergistically enhance sustained Actin–Myosin cross-bridge cycling, leading to prolonged ASM contraction and airway hyperresponsiveness

Possible Homo sapiens genes, matched automatically to the figure's text: RHOA, ROCK1, ROCK2, PPP1R12A, MYLK, MYLK2, MYLK3, MYH14, MYO6, MYO10, MYO16, MYO19, MYH1, MYH10, MYH11, MYH13, MYH15, MYH16, MYH2, MYH3, MYH4, MYH6, MYH7, MYH7B, MYH8, MYH9, MYO1A, MYO1B, MYO1C, MYO1D, MYO1E, MYO1F, MYO1G, MYO1H, MYO3A, MYO3B, MYO5A, MYO5B, MYO5C, MYO7A, MYO7B, MYO9A, MYO9B, MYO15A, MYO15B, MYO18A, MYO18B, MYL1, MYL3, MYL4, MYL6, MYL6B, MYL10, MYL12A, MYL12B, MYL2, MYL5, MYL7, MYL9, MYL11, ACTA1, ACTA2, ACTB, ACTC1, ACTG1, ACTG2, FZD4, NMUR1, LPAR3, LGR6, MRGPRX3, MRGPRX4, GPR151, OXER1, GPRC6A, MRGPRX1, VN1R17P, GPR166P, GRM1, GRM2, GRM3, GRM4, GRM5, GRM6, GRM7, GRM8, CASR, GABBR1, GABBR2, GPR156, GPR158, GPR179, GPRC5A, GPRC5B, GPRC5C, GPRC5D
